Pathway figure: Canonical miRNA biogenesis pathway and the mechanisms of dysregulation
Paper: Complexity in regulating microRNA biogenesis in cancer. Pai-Sheng Chen, et al. Exp Biol Med (Maywood). 2020 Mar;245(5):395-401. PMC7082889, F1

Caption: Canonical miRNA biogenesis pathway and the mechanisms of dysregulation. MiRNA is processed sequentially by the transcription of primary transcript (pri-miRNA) of miRNA gene or gene containing pri-miRNA sequence (intronic miRNAs), nuclear processing of pri-miRNA by microprocessor (Drosha/DGCR8) complex, and cytoplasmic maturation of pre-miRNA by Dicer complex. One of the strands of miRNA duplex is then loaded into AGO2-containing miRNA-induced silencing complex (RISC) forming functional miRISC to regulate sequence-specific target inhibition. Green arrows: RNase-dependent processing steps.
